3-Pyridinecarboxylic acid, 1,4-dihydro-2,6-dimethyl-5-nitro-4-(2-(trifluoromethyl)phenyl)-, Methyl ester
Bos taurus, Comparative Toxicogenomics Database, MeSH D001498

Interactions in context:
- 3-Pyridinecarboxylic acid, 1,4-dihydro-2,6-dimethyl-5-nitro-4-(2-(trifluoromethyl)phenyl)-, Methyl ester promotes the reaction [Nicotine results in increased expression of PENK mRNA] (PMID 2435729)
- 3-Pyridinecarboxylic acid, 1,4-dihydro-2,6-dimethyl-5-nitro-4-(2-(trifluoromethyl)phenyl)-, Methyl ester promotes the reaction [PTH protein results in increased uptake of Cadmium] (PMID 7524195)
- Nifedipine inhibits the reaction [3-Pyridinecarboxylic acid, 1,4-dihydro-2,6-dimethyl-5-nitro-4-(2-(trifluoromethyl)phenyl)-, Methyl ester promotes the reaction [PTH protein results in increased uptake of Cadmium]] (PMID 7524195)

Effects on cell and tissue processes:
- 3-Pyridinecarboxylic acid, 1,4-dihydro-2,6-dimethyl-5-nitro-4-(2-(trifluoromethyl)phenyl)-, Methyl ester inhibits the reaction [Thapsigargin results in increased cell death], in Adrenal Medulla, Chromaffin Cells, Cells, Cultured (PMID 15111641)
